Metabolic effect of Wnt promotes the absorption of glucose in the neuron by increasing the affinity of the GLUT3 transporter for its substrate
Caloric Restriction and Ketogenic Diet Therapy for Epilepsy: A Molecular Approach Involving Wnt Pathway and KATP Channels. Carmen Rubio, et al. Front Neurol. 2020;11:584298. PMC7676225, F1

The metabolic effect of Wnt promotes the absorption of glucose in the neuron by increasing the affinity of the GLUT3 transporter for its substrate. In the same way, it increases the activity of the enzyme hexokinase, one of the proteins regulating the glycolytic rate. Therefore, there is an increase in the ATP concentrations, a metabolic substrate for the regulation of channels responsible for the excitability of the cell membrane. The activation of the Fzd receptors by its Wnt ligand causes the decoupling of β-catenin degradation complex (GSK3β, CK1, APC, and β-catenin proteins), preventing their degradation by the proteasome and generating an accumulation in the cytosol and its translocation to the nucleus, where it binds to T-cell factor/lymphoid-enhancer binding factor family transcription factors, thus promoting the transcription of genes related to lipid metabolism and cell differentiation, among others.

Text mining of the figure suggests these Homo sapiens genes: GSK3B, CTNNB1, APC, TSC1, TSC2, TBC1D7, RHEB, MTOR
